Participants:
- (2E,8Z,11Z,14Z,17Z,20Z,23Z)-hexacosaheptaenoyl-CoA [(2E,8Z,11Z,14Z,17Z,20Z,23Z)-hexacosaheptaenoyl-CoA(4−)]: CHEBI:76493; formula C47H68N7O17P3S, charge -4; SMILES CC/C=C\C/C=C\C/C=C\C/C=C\C/C=C\C/C=C\CCCC/C=C/C(=O)SCCNC(=O)CCNC(=O)[C@H](O)C(C)(C)COP(=O)([O-])OP(=O)([O-])OC[C@H]1O[C@@H](n2cnc3c(N)ncnc32)[C@H](O)[C@@H]1OP(=O)([O-])[O-]
- NADPH [NADPH(4−)]: CHEBI:57783; formula C21H26N7O17P3, charge -4; SMILES NC(=O)C1=CN([C@@H]2O[C@H](COP(=O)([O-])OP(=O)([O-])OC[C@H]3O[C@@H](n4cnc5c(N)ncnc54)[C@H](OP(=O)([O-])[O-])[C@@H]3O)[C@@H](O)[C@H]2O)C=CC1
- H(+) [hydron]: CHEBI:15378; formula H, charge 1; SMILES [H+]
- (8Z,11Z,14Z,17Z,20Z,23Z)-hexacosahexaenoyl-CoA [(8Z,11Z,14Z,17Z,20Z,23Z)-hexacosahexaenoyl-CoA(4−)]: CHEBI:74306; formula C47H70N7O17P3S, charge -4; SMILES CC/C=C\C/C=C\C/C=C\C/C=C\C/C=C\C/C=C\CCCCCCC(=O)SCCNC(=O)CCNC(=O)[C@H](O)C(C)(C)COP(=O)([O-])OP(=O)([O-])OC[C@H]1O[C@@H](n2cnc3c(N)ncnc32)[C@H](O)[C@@H]1OP(=O)([O-])[O-]
- NADP(+) [NADP(3−)]: CHEBI:58349; formula C21H25N7O17P3, charge -3; SMILES NC(=O)c1ccc[n+]([C@@H]2O[C@H](COP(=O)([O-])OP(=O)([O-])OC[C@H]3O[C@@H](n4cnc5c(N)ncnc54)[C@H](OP(=O)([O-])[O-])[C@@H]3O)[C@@H](O)[C@H]2O)c1
Reaction SMILES (left to right): CC/C=C\C/C=C\C/C=C\C/C=C\C/C=C\C/C=C\CCCC/C=C/C(=O)SCCNC(=O)CCNC(=O)[C@H](O)C(C)(C)COP(=O)([O-])OP(=O)([O-])OC[C@H]1O[C@@H](N2C=NC3=C2N=CN=C3N)[C@H](O)[C@@H]1OP(=O)([O-])[O-].NC(=O)C1=CN([C@@H]2O[C@H](COP(=O)([O-])OP(=O)([O-])OC[C@H]3O[C@@H](N4C=NC5=C4N=CN=C5N)[C@H](OP(=O)([O-])[O-])[C@@H]3O)[C@@H](O)[C@H]2O)C=CC1.[H+]>>CC/C=C\C/C=C\C/C=C\C/C=C\C/C=C\C/C=C\CCCCCCC(=O)SCCNC(=O)CCNC(=O)[C@H](O)C(C)(C)COP(=O)([O-])OP(=O)([O-])OC[C@H]1O[C@@H](N2C=NC3=C2N=CN=C3N)[C@H](O)[C@@H]1OP(=O)([O-])[O-].NC(=O)C1=CC=C[N+]([C@@H]2O[C@H](COP(=O)([O-])OP(=O)([O-])OC[C@H]3O[C@@H](N4C=NC5=C4N=CN=C5N)[C@H](OP(=O)([O-])[O-])[C@@H]3O)[C@@H](O)[C@H]2O)=C1
Status: approved, chemically balanced.

Literature: PMID:12482854

These participants make up RHEA:39583: (2E,8Z,11Z,14Z,17Z,20Z,23Z)-hexacosaheptaenoyl-CoA + NADPH + H(+) = (8Z,11Z,14Z,17Z,20Z,23Z)-hexacosahexaenoyl-CoA + NADP(+)
